Dpp7: innate immunity interactions
Curated in InnateDB. Organism: Mus musculus.

- Complex of 291 interactors (physical association; G3bp1 rna, Mug1 rna, Sepsecs rna, Kif24 rna, Rtn3 rna, Tmem210 rna, Bpifb5 rna, Bcas1 rna, Mamld1 rna, 4933411K16Rik rna, Mfge8 rna, Tead3 rna, Cope rna, P4htm rna, Dnttip1 rna, Rab11fip2 rna, Dnajc10 rna, Src rna, Fbxo28 rna, Fstl4 rna, Mrpl15 rna, Zc3h10 rna, Mob3b rna, Mt4 rna, Bdkrb1 rna, Hmox1 rna, 6030452D12Rik rna, Ubr3 rna, Ikbke rna, Ctnna1 rna, Dcaf7 rna, Kndc1 rna, Camk1g rna, Dcaf5 rna, Hira rna, Ranbp2 rna, Kpnb1 rna, Mink1 rna, BC025446 rna, 1700019G17Rik rna, Ddx17 rna, Taar9 rna, Pgf rna, Mapk8ip2 rna, Rps2 rna, Slc25a4 rna, Chid1 rna, Slc25a1 rna, Pycrl rna, Tmprss3 rna, Gm6460 rna, Draxin rna, Tnxb rna, Fus rna, Rangap1 rna, Stk17b rna, Gtpbp6 rna, Fgfr4 rna, Miox rna, 2310061C15Rik rna, Tnrc6c rna, Nlrc5 rna, Epn1 rna, Dlst rna, Neu1 rna, Asb13 rna, Rere rna, Luc7l2 rna, Srsf1 rna, Ccnc rna, Ebf4 rna, Chd4 rna, Mknk2 rna, Hadh rna, Scarf2 rna, 2310036O22Rik rna, Acsf2 rna, Cxcr4 rna, Ddi2 rna, Mtch2 rna, Zfp692 rna, Ifngr2 rna, March6 rna, Rundc3a rna, Snhg3 rna, Kpna2 rna, Sox15 rna, BC005537 rna, Hdac10 rna, Pcsk7 rna, Npm3 rna, Pfkl rna, Gabarap rna, Serpina10 rna, Ddx51 rna, Sdk2 rna, Csnk1g2 rna, Pi4ka rna, Rnf115 rna, Sumo3 rna, Gnpat rna, Masp2 rna, Tbrg4 rna, Vamp2 rna, Sdf2l1 rna, Alg9 rna, Cth rna, Parvg rna, Tssk5 rna, Sh3rf1 rna, Zranb2 rna, Sec24c rna, Recql5 rna, Psmd6 rna, Parl rna, Rsl24d1 rna, Rnf5 rna, Mdn1 rna, Rab4b rna, Rexo1 rna, Thumpd3 rna, Atp13a2 rna, Pou2af1 rna, Timm23 rna, Chd3 rna, Tmbim6 rna, Ifrd2 rna, Srsf5 rna, Gnas rna, Smg5 rna, Hnrnpab rna, Mal rna, Pex19 rna, Srpr rna, Rnf4 rna, Olfr1163 rna, Traf2 rna, Bap1 rna, Aspa rna, Shisa5 rna, Acaca rna, Ddx50 rna, Olfr684 rna, Rbx1 rna, Coq6 rna, Dtnb rna, Eif4g1 rna, Morc2a rna, Opn5 rna, Anapc2 rna, Lrrc33 rna, Rabggtb rna, Pdia6 rna, Tcf3 rna, Glt8d1 rna, Wdr61 rna, Inhbb rna, Adnp2 rna, Ilf3 rna, Ubp1 rna, Ranbp3 rna, R3hdm1 rna, Mcm7 rna, Xrn2 rna, Hiat1 rna, Mcm4 rna, Pa2g4 rna, P2rx4 rna, Dand5 rna, Slc29a1 rna, Elovl1 rna, Ccna2 rna, Rbm38 rna, Dtymk rna, Appbp2 rna, ORF61 rna, Mef2d rna, Mkrn1 rna, Tkt rna, Ddx49 rna, Dgkz rna, Amy1 rna, Nat10 rna, Ankzf1 rna, Cabin1 rna, Ptp4a2 rna, Lactb2 rna, Pml rna, Imp3 rna, Polr2d rna, Bst2 rna, Emd rna, 2010204K13Rik rna, D4Wsu53e rna, Lrrc71 rna, Rcl1 rna, Arhgap23 rna, Ahcy rna, Bhlhe40 rna, Cyb5r1 rna, Bag3 rna, Ivns1abp rna, Lphn1 rna, Ak2 rna, Spcs3 rna, Tug1 rna, Nedd8 rna, B4galt1 rna, Pitpnm2 rna, 2410001C21Rik rna, Actc1 rna, Rasal1 rna, Rnf123 rna, TDPOZ1 rna, 1300001I01Rik rna, Xrcc6bp1 rna, Rer1 rna, Cyb5b rna, Pcnp rna, Stmn1 rna, Nup62 rna, Gna11 rna, Ncapd2 rna, Dpp7 rna, Vipas39 rna, Arfgap1 rna, Cd72 rna, Mll2 rna, Klhdc2 rna, Mll3 rna, Rmnd1 rna, 2810008D09Rik rna, Wdr77 rna, Slc35c2 rna, Tlk2 rna, Pdcd6 rna, Irf3 rna, Rgl2 rna, Rrnad1 rna, Clk1 rna, BC005624 rna, Zcchc17 rna, Fermt3 rna, Dync1li1 rna, Ing4 rna, Ace rna, Mettl22 rna, Tef rna, Dnaja3 rna, Pafah1b3 rna, Pdcd11 rna, Atp2a1 rna, Sall1 rna, Ctsa rna, Atg4d rna, Rbm6 rna, Slc25a12 rna, Psmb7 rna, Dctn2 rna, Ino80 rna, Chtop rna, Fbxl3 rna, Bmi1 rna, Csnk1d rna, Arl1 rna, Clcn4-2 rna, Tuba3a rna, Oxct1 rna, Trim25 rna, Tbc1d23 rna, Pnp rna, Mbtd1 rna, Trim11 rna, Akt3 rna, Kif1c rna, Prpsap1 rna, Smap2 rna, Larp1 rna, Olfr456 rna, Supt4h1 rna, Spata2 rna, Uhrf1bp1l rna, Sae1 rna). rna immunoprecipitation, B cell, spleen, PMID 23553835